# ZNF43
Organism: Homo sapiens
Identifier: P17038
Protein name: Zinc finger protein 43

Regulation collected from pathway and interaction resources:
1. E2F6 (Transcription factor E2F6) induces transcription of ZNF43 [HTRI, HTRIdb, DoRothEA confidence D; PMID 12909625]

Intercellular roles and location: intracellular